CCG 1423
Rattus norvegicus, Comparative Toxicogenomics Database, MeSH C523455

CCG 1423 results in decreased phosphorylation of protein:
- Mapk1, Mapk3 (PMID 21393865)

Interactions in context:
- CCG 1423 promotes the reaction [ABRA mutant form promotes the reaction [INS1 protein results in increased uptake of Deoxyglucose]] (PMID 21393865)
- CCG 1423 promotes the reaction [ABRA mutant form results in increased uptake of Deoxyglucose] (PMID 21393865)
- CCG 1423 promotes the reaction [INS1 protein promotes the reaction [ABRA mutant form results in increased uptake of Deoxyglucose]] (PMID 21393865)
- CCG 1423 promotes the reaction [INS protein results in increased phosphorylation of AKT1 protein] (PMID 21393865)
- CCG 1423 promotes the reaction [INS protein results in increased phosphorylation of IRS1 protein] (PMID 21393865)
- CCG 1423 inhibits the reaction [INS1 protein results in increased phosphorylation of MAPK1 protein] (PMID 21393865)
- CCG 1423 inhibits the reaction [INS1 protein results in increased phosphorylation of MAPK3 protein] (PMID 21393865)
- CCG 1423 promotes the reaction [INS1 protein results in increased uptake of Deoxyglucose] (PMID 21393865)
- INS1 protein promotes the reaction [CCG 1423 results in increased uptake of Deoxyglucose] (PMID 21393865)
